Relations of Homo sapiens octanoyl-[acyl-carrier protein] in Recon X, through Pathway Commons
Pathway Commons derived these pairs by rule from the database's reactions. Any PMIDs belong to those reactions, and may not test the pair.

octanoyl-[acyl-carrier protein] is produced from 3-Oxodecanoyl-[acp] [PMID 4452359, 6137188, 7567999, 7834997, 8962082, 11750882]; holo-[acyl-carrier protein] [PMID 4452359, 6137188, 7567999, 7834997, 8962082, 11750882].
octanoyl-[acyl-carrier protein] is used to produce 3-Oxodecanoyl-[acp] [PMID 4452359, 6137188, 7567999, 7834997, 8962082, 11750882]; holo-[acyl-carrier protein] [PMID 4452359, 6137188, 7567999, 7834997, 8962082, 11750882].
octanoyl-[acyl-carrier protein] reacts with carboxyacetyl-[acyl-carrier protein] [PMID 4452359, 6137188, 7567999, 7834997, 8962082, 11750882].